# chlorophyllide-a hydrolase
KEGG reaction R09061

Equation:
Chlorophyllide + H2O <=> 8-Ethyl-12-methyl-3-vinylbacteriochlorophyllide d + Methanol + CO2

Compounds:
H2O (C00001, H2O)
CO2 (C00011, CO2)
Methanol (C00132, CH4O)
Chlorophyllide (C02139, C35H34MgN4O5)
8-Ethyl-12-methyl-3-vinylbacteriochlorophyllide d (C18157, C33H32MgN4O3)

Substrate-product pairs:
Chlorophyllide / 8-Ethyl-12-methyl-3-vinylbacteriochlorophyllide d (RC02390)

Pathways:
Porphyrin metabolism (map00860)
Biosynthesis of secondary metabolites (map01110)

Enzymes:
chlorophyllide a hydrolase (EC 3.1.1.100)

Orthologs:
chlorophyllide a hydrolase (bciC, K21058)

Cross-references:
RHEA: 49187
